Reaction: maleylacetate (MNXM1363849) + NAD(P)H (MNXM162231) = NAD(P) (MNXM137) + 3-oxoadipate (MNXM716)
Not balanced or not checked.
Compounds:
- maleylacetate (MNXM1363849; chebi:16468), C6H4O5, charge -2, SMILES O=C([O-])/C=C\C(=O)CC(=O)[O-]
- NAD(P)H (MNXM162231; metacycM:NADH-P-OR-NOP), C21H26N7O14P2*, charge -2, SMILES [*]O[C@@H]1[C@H](O)[C@@H](COP(=O)([O-])OP(=O)([O-])OC[C@H]2O[C@@H](N3C=CCC(C(N)=O)=C3)[C@H](O)[C@@H]2O)O[C@H]1N1C=NC2=C1N=CN=C2N
- NAD(P) (MNXM137; metacycM:NAD-P-OR-NOP), C21H25N7O14P2*, charge -1, SMILES [*]O[C@@H]1[C@H](O)[C@@H](COP(=O)([O-])OP(=O)([O-])OC[C@H]2O[C@@H]([N+]3=CC=CC(C(N)=O)=C3)[C@H](O)[C@@H]2O)O[C@H]1N1C=NC2=C(N)N=CN=C21
- 3-oxoadipate (MNXM716; chebi:15775), C6H6O5, charge -2, SMILES O=C([O-])CCC(=O)CC(=O)[O-]

The same reaction in each source database:
- MetaCyc: 3-oxoadipate + NAD(P)+ <= 2-maleylacetate + NAD(P)H + H+

Names: maleylacetate reductase
EC numbers: 1.3.1.32 (maleylacetate reductase)
Source identifiers: MetaCyc MALEYLACETATE-REDUCTASE-RXN
MetaNetX MNXR196517
